rptpeta
Organism: Homo sapiens
Source: HPMR, functional category of intercellular communication
Parent category: receptor

Members (2):
1. PTPRH, PTPRJ